GET1 (tryptophan rich basic protein)
Signalling relations curated in SPIKE. Organism: Homo sapiens.

- Upstream: MYC activates (+) GET1 by transcription regulation. MYC putative target genes [Zeller 2006, PMID 17093053]